ALPI
Organism: Homo sapiens
Identifier: P09923
Protein name: Intestinal-type alkaline phosphatase

Regulation collected from pathway and interaction resources:
FOXO1 (Forkhead box protein O1) acts on ALPI [SPIKE; PMID 11786925]
Signalling regulators without a cited paper, each activates ALPI: CASP10, CASP8 [Cui2007, Wang]; CDX1, KLF4, ZNF148 [Wang]
Signalling regulators without a cited paper, each inhibits ALPI: DIABLO, NFKB1 [Cui2007, Wang]
CDX2 (Homeobox protein CDX-2) induces transcription of ALPI [ExTRI, NTNU.Curated; PMID 15774940]
KLF4 (Krueppel-like factor 4) induces transcription of ALPI [TRRUST, DoRothEA confidence D; PMID 12919939]
SMAD2 (SMAD family member 2) induces transcription of ALPI [TFactS; PMID 17290010]
Transcription factors without a cited paper, each regulates transcription of ALPI: FOXO1 [TFe, DoRothEA confidence A]

Intercellular roles and location: cell surface, extracellular, peripheral, plasma membrane, transmembrane